DOP1A (dopey family member 1)
Signalling relations curated in SPIKE. Organism: Homo sapiens.

- Upstream: MYC inhibits (-) DOP1A by transcription regulation. MYC putative target genes [Zeller 2006, PMID 17093053]